Organism: Homo sapiens
Source: CORUM
Cell line: HEK293T cells; HeLa cells
Purification: coimmunoprecipitation; mass spectrometry studies of complexes
Reference: PMID 20182505

Subunits (2):
- ORMDL3 (ORMDL sphingolipid biosynthesis regulator 3): ORM1-like protein 3
- SPTLC1 (serine palmitoyltransferase long chain base subunit 1): Serine palmitoyltransferase 1

Complex: ORMDL3-SPTLC1 complex
Orm proteins as negative regulators of sphingolipid synthesis form a conserved complex with serine palmitoyltransferase, the first and rate-limiting enzyme in sphingolipid production. Phosphorylation of Orm proteins relieves their inhibitory activity when sphingolipid production is disrupted. Changes in ORM gene expression or mutations to their phosphorylation sites cause dysregulation of sphingolipid metabolism. The authors describe the SPOTS complex (= Serine-palmitoyltransferase LBC1/2)-(ORMDL1/2)-TSC3-SAC1 complex) in S.cerevisiae and conclude via analysis in human cells (mass spectrometry, immunoprecipitations) that the yeast functional complex between Orm proteins (= ORMDL in humans) and serine palmitoyltransferase is also conserved in human cells.
Functions: negative regulation of sphingolipid biosynthetic process
